Disrupted, Spermatogenesis and Sperm quality
Key event 2355, AOP-Wiki

Level of organisation: Organ
Upstream events: Activation, Apoptosis signaling
Downstream events: decreased, Fertility

Part of:
- DBDPE-induced DNA strand breaks and LDH activity inhibition leading to population growth rate decline via energy metabolism disrupt and apoptosis (AOP 592, as adverse outcome)